Galactose metabolism in Limosilactobacillus fermentum (strain NBRC 3956 / LMG 18251) (Lactobacillus fermentum)

Class: Carbohydrate metabolism

Member: Galactokinase, gene galK (LAF_1792), UniProt B2GEP6, EC 2.7.1.6
  alpha-D-galactose + ATP = alpha-D-galactose 1-phosphate + ADP + H(+) [RHEA:13553]
  Location: Cytoplasm
  Evidence for the pathway: by sequence model
